# Hdac1-Mecp2-Rcor1-Sin3a complex

Organism: Mus musculus
Source: CORUM
Purification: coimmunoprecipitation
Reference: PMID 15907476

Subunits (4):
- Hdac1 (histone deacetylase 1): Histone deacetylase 1
- Mecp2 (methyl CpG binding protein 2): Methyl-CpG-binding protein 2
- Rcor1 (REST corepressor 1): REST corepressor 1 
- Sin3a (SIN3 transcription regulator family member A): Paired amphipathic helix protein Sin3a

Functions: negative regulation of transcription, DNA-templated
